Organisms with evidence: Arabidopsis thaliana
Source: PlantCyc 17.0

Reaction steps:
1. a CDP-diacylglycerol + L-serine => CMP + a phosphatidylserine + H+ (EC 2.7.8.8)
   enzyme: CDP-diacylglycerol-serine O-phosphatidyltransferase [Arabidopsis thaliana], encoded by AT1G15110; evidence: PMID 23931744
   enzyme: CDP-diacylglycerol:L-serine O-phophatidyltransferase [Triticum aestivum], encoded by TaPSS1; evidence: PMID 10066765. Note: The wheat enzyme is so far the only plant phosphatidylserine synthase reported. The identity of the enzyme (in fact, its cDNA) was proved by complementation of the yeast cho1 mutant. The enzyme has not been purified. No further enzyme property information is available.
2. a phosphatidylserine + H+ => a phosphatidylethanolamine + CO2 (EC 4.1.1.65)
   enzyme: phosphatidylserine decarboxylase [Arabidopsis thaliana], encoded by AT4G25970, AT5G57190, AT4G16700

Genes (5): AT1G15110, TaPSS1, AT4G25970, AT5G57190, AT4G16700

This is the pathway phosphatidylserine and phosphatidylethanolamine biosynthesis I

Identifier: PWY-5669
Pathway class: Phosphatidylethanolamine Biosynthesis; Phosphatidylserine Biosynthesis
Part of: superpathway of phospholipid biosynthesis II (plants)
Linked pathways: a CDP-diacylglycerol -> CDP-diacylglycerol biosynthesis I; glycerone phosphate -> glycolysis I (from glucose 6-phosphate)
Expected taxonomic range: Viridiplantae; Metazoa; Bacteria
References: PMID 17449644

Summary:
Phospholipids are the major structural components of biological membranes in plants, animals, and yeasts. In plants, phospholipids predominate extra-chloroplast membranes including the plasma membrane, mitochondria membrane, endoplasmic reticulum, and microsomal membrane, with phosphatidylcholine and phosphatidylethanolamine being the major constituents. Phospholipids are mostly synthesized in the endoplasmic reticulum membrane. Once synthesized, they are transported to other phospholipid containing membranes. There are at least three different pathways contribute to phosphatidylethanolamine biosynthesis, the decarboxylation pathway (depicted here), the phosphoethanolamine transfer pathway (phosphatidylethanolamine biosynthesis II), and the base (head group) exchange reaction (an L-1-phosphatidylethanolamine + L-serine → a 3-O-sn-phosphatidyl-L-serine + ethanolamine). The phosphoethanolamine transfer pathway (phosphatidylethanolamine biosynthesis II) is believed to be the major pathway in phosphatidylserine biosynthesis.
